3-O-[N-acetyl-alpha-D-galactosaminyl]-L-threonyl-[protein] (cpd42174) in ModelSEED biochemistry

Formed in:
- UDP-GalNAc + L-threonyl-[protein] <=> UDP + H+ + 3-O-[N-acetyl-alpha-D-galactosaminyl]-L-threonyl-[protein] (rxn53309)
Consumed in:
- UDP-N-acetylglucosamine + 3-O-[N-acetyl-alpha-D-galactosaminyl]-L-threonyl-[protein] <=> UDP + H+ + 3-O-[N-acetyl-beta-D-glucosaminyl-(1->3)-N-acetyl-alpha-D-galactosaminyl]-L-threonyl-[protein] (rxn52364)
- UDP-D-galactopyranose + 3-O-[N-acetyl-alpha-D-galactosaminyl]-L-threonyl-[protein] <=> UDP + H+ + O(3)-[beta-D-galactosyl-(1->3)-N-acetyl-alpha-D-galactosaminyl]-L-threonyl-[protein] (rxn54045)